2,4-diaminotoluene
Rattus norvegicus, Comparative Toxicogenomics Database, MeSH C010914

2,4-diaminotoluene results in increased expression of mRNA:
- Abcb1b, Acsl3, Aen, Akr7a3, Aldh1a1, ALDH1A4, Atp6v1d, Bax, Btg2, C7, Cblc, Ccng1, Cd276, Cdkn1a, Cryab, Cyp2c13, Cyp4f5, Ddah1, Epcam, Ephx1, Fas, Gria3, Gstm1, Il2ra, Mgmt, Pbsn, Phlda3, Rhobtb2, Serpina7, Sulf2, Zmat3 (PMID 17070881)

2,4-diaminotoluene results in decreased expression of mRNA:
- Acmsd, Apoa2, Apoa4, Apoc3, Cpq, Fhit, Hsd17b6, Nupr1, Or2at1, Slc16a10, Spink1, Sugct, Sult2a1 (PMID 17070881)

2,4-diaminotoluene results in increased expression of protein:
- Cyp1a1, Cyp1a2 (PMID 8685904)
- Shbg (PMID 3199457)

2,4-diaminotoluene binds to protein:
- Ahr (PMID 8685904)

2,4-diaminotoluene affects the expression of mRNA:
- Mgmt (PMID 22084566)

Interactions in context:
- 2,4-diaminotoluene inhibits the reaction [Tetrachlorodibenzodioxin binds to AHR protein] (PMID 8685904)
